Organism: Homo sapiens

Regulation collected from pathway and interaction resources:
- MAP3K3 (Mitogen-activated protein kinase kinase kinase 3) acts on [this gene product] [PhosphoPoint, SPIKE; PMID 14743216, 17145710]
- UBE3A (Ubiquitin-protein ligase E3A) inhibits [this gene product] [BioGRID, HINT, SIGNOR, SPIKE; PMID 16482544, 11027293]
- CTNNB1 (Catenin beta-1) activates [this gene product] [SIGNOR; PMID 21255999]
- PRKACA (cAMP-dependent protein kinase catalytic subunit alpha) acts on [this gene product] [SIGNOR, iPTMnet; PMID 20622900]
- ROCK1 (Rho-associated protein kinase 1) acts on [this gene product] [PhosphoSite, iPTMnet; PMID 26101221]
- TSHR (Thyrotropin receptor) inhibits [this gene product] [Lit-BM-17, NetPath, Wang; PMID 15775968]
- Signalling regulators without a cited paper, each acts on [this gene product]: MAPK3 [iPTMnet]; TGFBR1, TGFBR2 [PhosphoPoint]
- hsa-miR-296 targets the mRNA of [this gene product] [miRTarBase; PMID 21643016]
- Phosphorylation at Ser1378 by ROCK1 [PhosphoSite]
- Phosphorylation at Ser1445 by PRKACA [SIGNOR; PMID 20622900]
- Phosphorylation at Ser1508 by ROCK1 [PhosphoSite]
- Binding partners, no direction known: ADAM22 [HINT, IntAct; PMID 24550280, 30126976]; ADRA1D [HINT, IntAct; PMID 24550280, 26617989, 27382054]; APC [HINT, IntAct, SPIKE; PMID 16611247, 30126976]; ARHGEF7 [BioGRID, DOMINO, HINT, HPRD, IntAct, Lit-BM-17, SPIKE; PMID 24550280, 15975580, 19555689, 19041750, 21132015, 33961781, 35271311, 15182672, 20660256]; CTNND2 [HINT, IntAct; PMID 24550280, 30126976]; EXOSC10 [HPRD, SPIKE; PMID 15231747, 17145710]; GIT1 [DOMINO, HINT, IntAct, SPIKE; PMID 15975580, 19041750, 33961781]; GUCY1A2 [HINT, IntAct, Lit-BM-17; PMID 24550280, 30126976]; KCNJ12 [HINT, IntAct; PMID 24550280, 30126976]; KCNJ4 [HINT, IntAct; PMID 24550280, 30126976]; MAPK12 [HINT, IntAct, Lit-BM-17; PMID 24550280, 30126976]; MCC [DOMINO, HINT, IntAct, Lit-BM-17, SPIKE; PMID 19555689, 29144123, 30126976, 31317644, 33961781]; NET1 [HINT, IntAct; PMID 24550280, 30126976]; PHLPP1 [HINT, IntAct; PMID 19615732, 21701506, 33961781]; PKP4 [HINT, IntAct, Lit-BM-17; PMID 24550280, 30126976]; PPP1CC [HINT, LMPID; PMID 24366813, 33961781, 23359326]; RALBP1 [HINT, IntAct; PMID 24550280, 30126976]; RPS6KA2 [HINT, IntAct; PMID 29144123, 30126976]; SLC15A5 [HINT, IntAct; PMID 24550280, 30126976]; SLC6A12 [HINT, Lit-BM-17; PMID 21525870, 24550280]; TJP2 [DOMINO, HINT, HPRD, IntAct, Lit-BM-17, SPIKE; PMID 15975580, 33961781]; TRIP6 [DOMINO, HPRD, Lit-BM-17, SPIKE; PMID 16137684]

Intercellular roles and location: adherens junction, intracellular, plasma membrane
SIGNOR pathways: Neurotransmitters release
NetPath pathways: Epidermal growth factor receptor (EGFR); Thymic stromal lymphopoietin (TSLP); Thyroid-stimulating hormone (TSH)

Target: SCRIB
Identifier: Q14160
Protein name: Protein scribble homolog